Reaction: S-adenosyl-L-methionine:xanthotoxol O-methyltransferase
KEGG reaction R02982

Equation:
S-Adenosyl-L-methionine + Xanthotoxol <=> S-Adenosyl-L-homocysteine + Xanthotoxin

Compounds:
S-Adenosyl-L-methionine (C00019, C15H22N6O5S)
S-Adenosyl-L-homocysteine (C00021, C14H20N6O5S)
Xanthotoxol (C00841, C11H6O4)
Xanthotoxin (C01864, C12H8O4)

Substrate-product pairs:
S-Adenosyl-L-methionine / S-Adenosyl-L-homocysteine (RC00003)
Xanthotoxol / Xanthotoxin (RC00392)

Pathways:
Biosynthesis of various plant secondary metabolites (map00999)
Biosynthesis of secondary metabolites (map01110)

Enzymes:
8-hydroxyfuranocoumarin 8-O-methyltransferase (EC 2.1.1.70)

Cross-references:
RHEA: 17904 21247
